Type: synthetic organic, approved drug

Targets:
- 5-HT6 receptor [Htr6] (antagonist; pKi 6.9; rat; PMID 7680751)
- 5-HT6 receptor [HTR6] (antagonist; pKi 6.8; human; PMID 8522988)
- 5-HT7 receptor [Htr7] (antagonist; pKi 7.1-7.5; rat; PMID 8394362, 8397408)
- 5-HT7 receptor [HTR7] (antagonist; pKi 6.9; human; PMID 8226867)
- α1A-adrenoceptor [ADRA1A] (antagonist; pKi 7.4; human; PMID 11459121)
- α1B-adrenoceptor [ADRA1B] (antagonist; pKi 7.6; human; PMID 11459121)
- α1D-adrenoceptor [ADRA1D] (antagonist; pKi 6.9; human; PMID 11459121)
- H1 receptor [HRH1] (antagonist; pKi 10.2; human; PMID 7925364)

Ligand: cyproheptadine